Phorbol Esters
Bos taurus, Comparative Toxicogenomics Database, MeSH D010703

Effects on cell and tissue processes:
- CAT protein inhibits the reaction [Phorbol Esters results in increased Fc-gamma receptor signaling pathway involved in phagocytosis], in Neutrophils (PMID 3049672)
